An enzyme class
Reactions measured:
- S-Adenosyl-L-methionine + Putrescine <-> S-Adenosyl-L-homocysteine + N-Methylputrescine

EC 2.1.1.53, putrescine N-methyltransferase (SABIO-RK enzyme)
Other names: S-adenosyl-L-methionine:putrescine N-methyltransferase; putrescine methyltransferase
Class: Transferases > Transferring one-carbon groups > Methyltransferases